Organism: Homo sapiens

Receptors in cell-cell communication lists:
1. EPOR (Erythropoietin receptor): listed by Cellinker (via LIANA)

Ligand: CISH
Protein name: Cytokine-inducible SH2-containing protein